González-Domenech2012_MetabolicNetwork_iCG238 (BioModels MODEL1110130000): Reactions with no subsystem
Organism: Blattabacterium cuenoti
3 reactions and 2 genes.

reaction | equation | compartment | EC | gene rule | PMID
BiomassBge | 0.488 L-Alanine_C3H7NO2 + 0.001 AMP_C10H12N5O7P + 0.281 L-Arginine_C6H15N4O2 + 0.229 L-Asparagine_C4H8N2O3 + 0.229 L-Aspartate_C4H6NO4 + 45.7318 ATP_C10H12N5O13P3 + 6e-06 Coenzyme A_C21H32N7O16P3S + 0.126 CTP_C9H12N3O14P3 + 0.087 L-Cysteine_C3H7NO2S + 0.0365 dATP_C10H12N5O12P3 + 0.0135 dCTP_C9H12N3O13P3 + 0.0135 dGTP_C10H12N5O13P3 + 0.0365 dTTP_C10H13N2O14P3 + 1e-05 Flavin adenine dinucleotide oxidized_C27H31N9O15P2 + 0.25 L-Glutamine_C5H10N2O3 + 0.25 L-Glutamate_C5H8NO4 + 0.582 Glycine_C2H5NO2 + 0.203 GTP_C10H12N5O14P3 + 45.5608 H2O_H2O + 0.09 L-Histidine_C6H9N3O2 + 0.276 L-Isoleucine_C6H13NO2 + 0.428 L-Leucine_C6H13NO2 + 0.326 L-Lysine_C6H15N2O2 + 0.146 L-Methionine_C5H11NO2S + 0.00215 Nicotinamide adenine dinucleotide_C21H26N7O14P2 + 5e-05 Nicotinamide adenine dinucleotide - reduced_C21H27N7O14P2 + 0.00013 Nicotinamide adenine dinucleotide phosphate_C21H25N7O17P3 + 0.0004 Nicotinamide adenine dinucleotide phosphate - reduced_C21H26N7O17P3 + 0.001935 Phosphatidylethanolamine (Blattabacterium Blattella germanica)_C1936H3748N50O400P50 + 0.0276 Peptidoglycan subunit of Blattabacterium Blattella germanica_C40H62N8O21 + 0.176 L-Phenylalanine_C9H11NO2 + 0.21 L-Proline_C5H9NO2 + 5.2e-05 phosphatidylserine (Blattabacterium Blattella germanica)_C1986H3698N50O500P50 + 0.035 Putrescine_C4H14N2 + 0.205 L-Serine_C3H7NO3 + 0.000223 5,6,7,8-Tetrahydrofolate + 0.000223 Thiamine diphosphate_C12H16N4O7P2S + 0.241 L-Threonine_C4H9NO3 + 0.054 L-Tryptophan_C11H12N2O2 + 0.131 L-Tyrosine_C9H11NO3 + 0.136 UTP_C9H11N2O15P3 + 0.402 L-Valine_C5H11NO2 → 45.5608 ADP_C10H12N5O10P2 + 45.5603 H+_H + 45.5628 Phosphate_HO4P + 0.7302 Diphosphate_HO7P2 | cytosol | - | - | -
UREA: urease | 2 H+_H + H2O_H2O + Urea_CH4N2O → CO2_CO2 + 2 Ammonium_H4N | cytosol | 3.5.1.5 | (BLBBGE_502) and (BLBBGE_503) | -
dhorSt: S-Dihydroorotate transporter | (S)-Dihydroorotate_C5H5N2O4 [extraorganism] ⇌ (S)-Dihydroorotate_C5H5N2O4 [cytosol] | several | - | - | -